Candidate Homo sapiens genes, from OCR of the figure and alias matching: UBB, BRCA1, FNBP1, OCEL1, EGFR, MSH2, CDC42, CD47, GHRHR, GRM7, CEBPA

Caption: Functional annotation of 115 C/EBPβ target genes presented in pie chart format shows that 74% of target genes are dedicated to signaling, metabolism, and transport, with the remaining 26% having roles in transcription, synaptic transmission, differentiation and proliferation. Included in signaling and transport categories are multiple members of two gene families, the olfactory receptor genes and solute carrier genes. Fifty-four percent of these target genes are expressed in the brain, including GABAA receptor subunit beta, myelin transcription factor 1 involved in oligodendrocyte development, the clinically important alpha-synuclein and amyloid precursor protein beta, the calcium-dependent α-latrotoxin receptor neurexin 1, the nociceptin receptor opioid receptor like- 1, the signaling protein phospholipase C beta, the synaptic vesicle protein 2b and the netrin- 1 receptor Unc5 involved in axon guidance. B) Pathway analysis of C/EBPβ and its target genes was performed using a web- based entry tool, the Ingenuity Pathway Analysis (IPA) Network Generation. The central role played by C/EBPβ in one signaling network shows the interaction of C/EBPβ with 23 proteins. C/EBPβ and the transcription factors CREB and NFkB are found at the center of this network and are surrounded by the protein kinases PI3K, Akt, Lyn and Cdc42 as well as proteins that signal to these kinases, including calmodulin, the small GTPases Ras and Rac and the guanine nucleotide exchange factor Vav. Acting on these pathways are the first messengers Pdgf, Egfr, thrombospondin (Cd47), growth hormone releasing hormone, netrin- 1 and glutamate (Grm7). Based upon SACO analysis, the direct transcriptional control of 15 of these proteins by C/EBPβ has been added to this network. The addition of these transcriptional control points results in a network where multiple signaling pathways modify C/EBPβ function, either directly by phosphorylation or indirectly through CREB and NFkB effects on C/EBPβ gene expression, while at the same time C/EBPβ feeds back to regulate expression of these same signaling proteins. Abbreviations: ABI1, abl-interactor 1, Akt, thymoma viral proto- oncogene, BRAC1, breast cancer 1, CABIN1, calcineurin binding protein 1, Calmodulin, CD47, CD47 antigen (Rh- related antigen, integrin-associated signal transducer), CDC42, cell division cycle 42 homolog, C/EBPB, CCAAT/enhancer binding protein beta, CREB, cAMP responsive element binding protein, EGFR, epidermal growth factor receptor, FNBP1, formin binding protein 1, GHRHR, growth hormone releasing hormone receptor, GRM7, glutamate receptor, metabotropic 7, LYN, Yamaguchi sarcoma viral (v-yes- 1) oncogene homolog, MSH2, mutS homolog 2, NFkB, nuclear factor kappa-B, PDGF, platelet- derived growth factor beta, Ras, pleckstrin homology, PI3K, phosphoinositide- 3-kinase, PSCD3, Sec7 and coiled-coil domains 3, Rac, ras-related C3 botulinum toxin substrate, UBB, Ubiquitin B, UNC5B, unc-5 homolog B, VAV, vav 1 oncogene.
Paper: Identification of neuronal target genes for CCAAT/Enhancer Binding Proteins. N. Kfoury, et al. Mol Cell Neurosci. ;40(3):313-327. PMC2703816, F3
Pathway figure: Identification of neuronal target genes for CCAAT/Enhancer Binding Proteins
